Organism: Mus musculus

Ligands in cell-cell communication lists:
- Mdk (Midkine): listed by ConnectomeDB2025; inferred from the human pair; PMID 36178190
- Ptn (Pleiotrophin): listed by ConnectomeDB2025; inferred from the human pair; PMID 36178190
- Tafa2 (Chemokine-like protein TAFA-2): listed by ConnectomeDB2025; inferred from the human pair; PMID 36178190
- Tafa5 (Chemokine-like protein TAFA-5): listed by ConnectomeDB2025; inferred from the human pair; PMID 36178190

Receptor: Rnf167
Protein name: E3 ubiquitin-protein ligase RNF167